Organism: Escherichia coli K-12 MG1655
General function: transcription, DNA-templated
Specific function: Upon overexpression acts as a novel anti-FlhC(2)FlhD(4) factor, decreasing its DNA-binding activity, able to negatively regulate expression of flagellar class II operons including FliC.

Gene Ontology
Function: negative regulation of bacterial-type flagellum-dependent cell motility; negative regulation of sequence-specific DNA binding transcription factor activity; negative regulation of transcription regulatory region DNA binding; transcription factor binding; transcription, DNA-templated

Protein: Putative anti-FlhC(2)FlhD(4) factor YdiV (ydiV, b1707, UniProt P76204)